Organism: Homo sapiens

Regulation collected from pathway and interaction resources:
- TP63 (Tumor protein 63) represses transcription of [this gene product] [TransmiR; PMID 22228303, 22356768]
- CEBPA (CCAAT/enhancer-binding protein alpha) represses transcription of [this gene product] [TransmiR; PMID 24722286]
- EMX2 (Homeobox protein EMX2) induces transcription of [this gene product] [TransmiR; PMID 25635127]
- ESR1 (Estrogen receptor) represses transcription of [this gene product] [TransmiR; PMID 19826037]
- HDAC3 (Histone deacetylase 3) represses transcription of [this gene product] [TransmiR; PMID 26580398]
- HIF1A (Hypoxia-inducible factor 1-alpha) induces transcription of [this gene product] [TransmiR; PMID 23712003]
- LEF1 (Lymphoid enhancer-binding factor 1) induces transcription of [this gene product] [TransmiR; PMID 26045991]
- MYCN (N-myc proto-oncogene protein) induces transcription of [this gene product] [TransmiR; PMID 27167114]
- RPS6KA5 (Ribosomal protein S6 kinase alpha-5) induces transcription of [this gene product] [TransmiR; PMID 26028030]
- SMAD3 (SMAD family member 3) induces transcription of [this gene product] [TransmiR; PMID 25410655]
- SMAD4 (SMAD family member 4) induces transcription of [this gene product] [TransmiR; PMID 25410655]
- SOX2 (Transcription factor SOX-2) regulates transcription of [this gene product] [TransmiR; PMID 25156079]
- STAT3 (Signal transducer and activator of transcription 3) induces transcription of [this gene product] [TransmiR; PMID 26028030]
- TAL1 (T-cell acute lymphocytic leukemia protein 1) induces transcription of [this gene product] [TransmiR; PMID 23857984]
- TCF4 (Transcription factor 4) induces transcription of [this gene product] [TransmiR; PMID 21711587]
- TCF7L2 (Transcription factor 7-like 2) induces transcription of [this gene product] [TransmiR; PMID 21711587]
- TNF (Tumor necrosis factor) represses transcription of [this gene product] [TransmiR; PMID 24954507]
- TWIST1 (Twist-related protein 1) induces transcription of [this gene product] [TransmiR; PMID 21352471]

Target: hsa-miR-181a-5p
Identifier: MIMAT0000256